Pathway figure: Long Non-coding RNAs in Pathogenesis of Neurodegenerative Diseases
Paper: Long Non-coding RNAs in Pathogenesis of Neurodegenerative Diseases. Shiyue Zhou, et al. Front Cell Dev Biol. 2021;9:719247. PMC8435612, F3

Caption: Molecular mechanism of lncRNAs and miRNAs mediated accumulation of dopaminergic neuron loss, α-synuclein aggregation and autophagy in PD. (A) LncRNAs regulate α-synuclein aggregation and autophagy. SNHG1 and lnc-MALAE1 are highly expressed in AD, promotes the α-synuclein aggregation. SNHG1 also can inhibit autophagy by reducing the expression of mTOR. Linc-P21 is down-expressed in PD and promotes aggregation through overexpression of miR-1277-5P. (B) LncRNAs regulate dopaminergic neuron loss. Overexpression of the H19 could prevent dopaminergic neuron loss in the 6-OHDA-induced PD model by activating HPRT1-mediated Wnt/β catenin signaling pathway via impairing miR-301b-3p-targeted repression of HPRT1 transcription. NEAT1 upregulation in dopaminergic neurons of PD may protect dopaminergic neurons from LRRK2-mediated damage under the oxidative stress. Overexpression of the ln_SNHG14 could promote dopaminergic neuron loss.
